Pathway figure: Transition to endocycles in Drosophila
Paper: Developmentally programmed endoreduplication in animals. Zakir Ullah, et al. Cell Cycle. ;8(10):1501-1509. PMC2753833, Figure 4
Automatic matches of the figure's words to Homo sapiens gene names (unchecked): CDK1, APC, CDC6

Caption: Transition to endocycles in Drosophila. (A) In follicle cells, the Notch signaling pathway blocks entrance into mitosis by inhibiting transcription of string, the gene encoding the protein phosphatase required for activation of Cdk1, as well as the genes encoding mitotic cyclins, and activates transcription of fzr, the gene required for APC(Fzr) activity. (B) In cells programmed for endoreduplication, inhibition of Cdk1 activity results in premature assembly of APC(Fzr), a ubiquitin ligase that operates in the absence of CDK activity and that targets Cyclins A and B as well as Geminin for degradation by the 26S proteasome (→Ø). Thus, a feedback loop exists that reinforces inhibition of Cdk1 activity triggered by endocycle entry. In the absence of Geminin and CDK-dependent protein phosphorylation, preRC assembly occurs as though cells had entered G1-phase. In Drosophila, ORC is essential for mitotic cell cycles in both the central nervous system and imaginal discs, and for gene amplification in ovarian follicle cells. Remarkably, however, ORC does not appear to be required for endoreduplication in the salivary gland. Since Double-parked (Dup) and the MCM DNA helicase are both required for endoreduplication under these conditions, an alternative mechanism for initiation of DNA replication may exist in some cell types. Symbols are as in . Inhibition of the target protein is indicated by (⊥).
